MNXR112548: R09108

Reaction: Palustradiene = Palustradienol
Not balanced or not checked.
EC numbers: 1.14.13.-

The same reaction in each source database:
- KEGG R09108: Palustradiene <=> Palustradienol
- ModelSEED rxn15973 (R09108): Palustradiene = Palustradienol
